MNXR205661: reaction in the MetaNetX namespace

Reaction: 6-(alpha-D-glucosaminyl)-1-phosphatidyl-1D-myo-inositol (MNXM1563998) + H2O (WATER) = phosphatidate(2-) (MNXM1564049) + H(+) (MNXM1) + 6-(alpha-D-glucosaminyl)-1D-myo-inositol (MNXM4408)
Mass and charge balanced.

The same reaction in each source database:
- VMH HMR_7188: Water + 6-(alpha-D-glucosaminyl)-1-phosphatidyl-1D-myo-inositol => 2 h + phosphatidate(2-) + 6-(Alpha-D-Glucosaminyl)-1D-Myo-Inositol
